Text mining of the figure suggests these Homo sapiens genes: DDC, MYD88, TRADD, IRAK4, IRAK1, TRAF6, TRAF2, MICE, CFTR, TLR4, SMAD2, SMAD3, SMAD7, SMAD4

Caption: Current animal models and pathogenic mechanisms of cholangitis and their translational relevance to CCA modeling. (a): Schematic illustration of established animal models for cholangitis with their associated signaling pathways. The depicted models recapitulate key pathological features of human cholangitis through mechanisms involving TLR/NF-κB, ROS, and TGF-β/smad signaling. These inflammatory pathways drive persistent biliary injury and create a tumor-promoting microenvironment. (b): Summary of current experimental models for CCA development. The models are categorized by carcinogen-induced model, tumor implantation model, genetic engineering model, surgical animal model. The arrows indicate the likelihood of transformation between model methods. The sequential relationship between (a) and (b) indicates that there are many similarities between the modeling methods of inflammation model and cancer model, and the cholangitis model provides an important pathophysiological background for studying the inflammation-driven occurrence of CCA. CCA, Cholangiocarcinoma; ROS, reactive oxygen species
Paper: How to efficiently establish animal models of cholangiocarcinoma: challenges and inspiration. Ruiqiang Gou, et al. Med Rev (2021). 2026 Mar 2;6(2). PMC13134702, F1
Pathway figure: Current animal models and pathogenic mechanisms of cholangitis and their translational relevance to CCA modeling
